Candidate Homo sapiens genes, from OCR of the figure and alias matching: YAP1, HMGB1, AKT1, AKT2, AKT3, PIK3CA, PIK3CB, PIK3CD, PIK3CG, PIK3R3, PIK3R4, PIK3R5, PIK3R6, PIK3R1, PIK3R2, HIF1A, SETD2, ARNT, MIR126, BCL2

Caption: Schematic of crosstalk regulation of HMGB1, Akt, and Bcl2 expression and downstream inflammation mediators during exposure of PMECs to simulated ischemia. Acidosis is usually associated with severe, sustained ischemia when metabolic waste products including lactic acid accumulate within ischemic tissues. Hypoxia with or without acidosis rapidly activates HIF pathways, and miR-126 is induced in parallel with accumulated nuclear HIF-1α that increases the HMGB1 expression independently of HIF via YAP/HIPPO signaling, an effect that is retained under H/A (dashed line). By activating the PI3K/Akt pathway, HMGB1 also indirectly increases the HIF-1α expression in a hypoxia-HMGB1-HIF amplifying loop. HIF-1α directly and positively upregulates Bcl2, an effect that is countered via negative regulation by miR-126. During H/A, HIF-1a and miR-126 both decrease at least in part because acidosis blocks HIF-1α, the principal pathway for hypoxia-mediated transcriptional induction of miR-126. Reduced miR-126 during H/A relieves negative regulation on HMGB1 while the positive regulation by hypoxia is retained resulting in optimal activation of HMGB1 and its downstream inflammatory intermediates by H/A. In contrast because Bcl2 is positively regulated by HIF-1α and negatively regulated by miR-126, the optimal expression occurs under neutral hypoxia when HIF-1α is most active and predominates over miR-126.
Paper: MiR-126-HMGB1-HIF-1 Axis Regulates Endothelial Cell Inflammation during Exposure to Hypoxia-Acidosis. Jinxue Liu, et al. Dis Markers. 2021;2021:4933194. PMC8714334, F6
Pathway figure: MiR-126-HMGB1-HIF-1 Axis Regulates Endothelial Cell Inflammation during Exposure to Hypoxia-Acidosis
